Regulon: NorR regulon
Species: Colwellia psychrerythraea 34H
Database: RegPrecise 3
Biological process: Nitrosative stress response
Effector: Nitric oxide
Regulator family: Fis
Regulator locus tag: CPS_0851
Regulog: NorR - Alteromonadales
Regulator type: Transcription factor
Regulation mode: activator (repressor)
Size: 4 genes in 2 operons
Method: comparative genomics reconstruction; positions are relative to the first gene's start codon

Regulated operons:
- norR. Sites: CGTAGTCATTATGACCTTG at -117 (score 4.8); TGTGGTCATAATGACTCTA at -92 (score 5.3). Genes: norR (CPS_0851): anaerobic nitric oxide reductase transcription regulator, Fis family.
- Patl_3474-nnrS-hmpA. Sites: TAGAGTCATTATGACCACA at -162 (score 5.3); CAAGGTCATAATGACTACG at -137 (score 4.8). Genes: Patl_3474 (CPS_0850): hypothetical protein; nnrS (CPS_0849): heme and Cu protein, response to NO; hmpA (CPS_0848): Flavohemoprotein, nitric oxide dioxygenase.
